A biosynthetic gene cluster
Organism: Stigmatella aurantiaca (NCBI taxon 41)
Biosynthetic class: NRPS, Type I; PKS
Locus: AF319998.1
Annotation: completeness unknown, quality questionable.

Genes, in cluster order
AAK57182.1 (434 aa, - strand): putative aspartokinase
AAK57183.1 (510 aa, + strand): putative histidine ammonium lyase
mxaA (AAK57184.1; 1515 aa, - strand): MxaA. predicted role: biosynthetic; domain order Condensation_LCL - AMP-binding - PCP - TD
mxaB1 (AAK57185.1; 1233 aa, - strand): MxaB1. predicted role: biosynthetic, additional; domain order PKS_DH2 - PKS_ER - PKS_KR - PKS_PP
mxaB2 (AAK57186.1; 938 aa, - strand): MxaB2. predicted role: biosynthetic; domain order PKS_KS(Hybrid-KS) - PKS_AT
mxaC (AAK57187.1; 5192 aa, - strand): MxaC. predicted role: biosynthetic; domain order PKS_KS(Hybrid-KS) - PKS_AT - PKS_DH2 - PKS_KR - ACP - PKS_KS(Hybrid-KS) - PKS_AT - PKS_KR - ACP - PKS_KS(Hybrid-KS) - PKS_AT - PKS_DH - PKS_KR - PKS_PP
mxaD (AAK57188.1; 1840 aa, - strand): MxaD. predicted role: biosynthetic; domain order PKS_KS(Hybrid-KS) - PKS_AT - PKS_DH - PKS_KR - ACP
mxaE (AAK57189.1; 1862 aa, - strand): MxaE. predicted role: biosynthetic; domain order PKS_KS(Hybrid-KS) - PKS_AT - PKS_DH - PKS_KR - PKS_PP
mxaF (AAK57190.1; 2368 aa, - strand): MxaF. predicted role: biosynthetic; domain order PKS_PP - PKS_KS(Hybrid-KS) - PKS_AT - PKS_AT - PKS_DH - PKS_KR - PKS_PP
AAK57191.1 (286 aa, + strand): putative acetyl transferase. predicted role: biosynthetic, additional; domains PF00561, Abhydrolase_6
AAK57192.1 (119 aa, - strand): putative transcriptional repressor

Assembly line
Module Unk01 on mxaA (NRPS type1): adenylation selecting alanine

References: PMID 11182319

This cluster makes myxalamid, myxalamid A, myxalamid C, myxalamid D (MIBiG BGC0001022).

Compounds
myxalamid: C25H39NO3, 401.2930 Da; SMILES C[C@@H](CO)NC(=O)/C(=C/C=C/C=C\C=C\C(=C\[C@@H](C)[C@H](/C(=C/C(C)C)/C)O)\C)/C; bioactivity: antibacterial, antifungal; database ids pubchem:5282085
myxalamid A: C26H41NO3, 415.3086 Da; SMILES CC[C@H](C)/C=C(\C)/[C@@H]([C@H](C)/C=C(\C)/C=C/C=C\C=C\C=C(/C)\C(=O)N[C@@H](C)CO)O
myxalamid C: C24H37NO3, 387.2773 Da; SMILES CC/C=C(\C)/[C@@H]([C@H](C)/C=C(\C)/C=C/C=C\C=C\C=C(/C)\C(=O)N[C@@H](C)CO)O
myxalamid D